MNXR155083: CDP-diacylglycerol: myo-inositol 3-phosphatidyl transferase (16:1(9Z)/16:0)

Reaction: CDP-1,2-diacyl-sn-glycerol(16:1(9Z)/16:0) (MNXM1092659) + myo-inositol (MNXM1105941) = Phosphatidylinositol(16:1(9Z)/16:0) (MNXM1093613) + CMP (MNXM1103302)
Not balanced or not checked.
Compounds:
- CDP-1,2-diacyl-sn-glycerol(16:1(9Z)/16:0) (MNXM1092659; biggM:cdp12dgr1619Z160)
- myo-inositol (MNXM1105941; chebi:17268), C6H12O6, charge 0, SMILES O[C@H]1[C@H](O)[C@@H](O)[C@H](O)[C@@H](O)[C@H]1O
- Phosphatidylinositol(16:1(9Z)/16:0) (MNXM1093613; biggM:pail1619Z160)
- CMP (MNXM1103302; chebi:60377), C9H12N3O8P, charge -2, SMILES NC1=NC(=O)N([C@@H]2O[C@H](COP(=O)([O-])[O-])[C@@H](O)[C@H]2O)C=C1

The same reaction in each source database:
- BiGG CDIPT_HDE_PALM_c (CDP-diacylglycerol: myo-inositol 3-phosphatidyl transferase (16:1(9Z)/16:0)): CMP C9H12N3O8P + H+ + Phosphatidylinositol(16:1(9Z)/16:0) = Myo-Inositol + CDP-1,2-diacyl-sn-glycerol(16:1(9Z)/16:0)
